Induction of HSR by HSF1
The Multiple Roles and Therapeutic Potential of Molecular Chaperones in Prostate Cancer. Abdullah Hoter, et al. Cancers (Basel). 2019 Aug;11(8):1194. PMC6721600, Figure 1

Induction of HSR by HSF1. Various factors including environmental, non-stress and pathological conditions can trigger HSP expression via HSF1 pathway. In non-activated state, HSF1 is sequestered in the cytoplasm due to its binding to chaperone complex including HSP70 and HSP90, thus prevented from performing its transcriptional activity. Upon activation, the chaperone complex dissociates and HSF1 is liberated, homotrimerizes and translocated to the nucleus. In the nucleus, the HSF1 homotrimer binds to the heat shock elements (HSEs) that are located upstream to heat shock gene promotors to initiate the transcription of its target genes including HSP genes.
